Islatravir
KEGG drug group DG03126

Members
- D11432  Islatravir (USAN)
- D11914  Islatravir hydrate (JAN/USAN)
